Regulator: IMPDH2
Type: protein
Organism: Homo sapiens
Identifier: P12268
Protein name: Inosine-5'-monophosphate dehydrogenase 2

Targets:
- IMPDH2 up-regulates the activity of AKT (protein family) by binding. PMID 30518405
- IMPDH2 up-regulates the quantity of 5'-xanthylic acid (small molecule) by chemical modification. PMID 19480389
- IMPDH2 down-regulates the quantity of IMP (small molecule) by chemical modification. PMID 19480389
- IMPDH2 increases the expression of CCND1 by transcriptional regulation (indirect). PMID 30518405
- IMPDH2 increases the expression of MKI67 by transcriptional regulation (indirect). PMID 30518405
- IMPDH2 represses the expression of CDKN1A by transcriptional regulation (indirect). PMID 30518405
- IMPDH2 represses the expression of CDKN1B by transcriptional regulation (indirect). PMID 30518405